Regulon: HrcA regulon
Organism: Geobacillus kaustophilus HTA426
Source: RegPrecise 3
Regulator type: Transcription factor
Regulation mode: repressor
Size: 5 genes in 2 operons
Method: comparative genomics reconstruction; positions are relative to the first gene's start codon
Biological process: Heat shock response
Effector: Heat shock
Regulator family: HrcA
Regulator locus tag: GK2506
Regulog: HrcA - Bacillales

Regulated operons:
- hrcA-grpE-dnaK. Site: TTAGCACTCGAATTGTTCGAGTGCTAA at -41 (score 7.4). Genes: hrcA (GK2506): Heat-inducible transcription repressor HrcA; grpE (GK2505): Heat shock protein GrpE; dnaK (GK2504): Chaperone protein DnaK.
- groES-groEL. Site: TTAGCACTCAATAGTGATGAGTGCTAA at -69 (score 7.6). Genes: groES (GK0248): Co-chaperonin GroES (HSP10 family); groEL (GK0249): Chaperonin GroEL (HSP60 family).
